EC 3.4.22.56: caspase-3 (BRENDA) (part 5 of 13)
Reaction: strict requirement for an Asp residue at positions P1 and P4. It has a preferred cleavage sequence of Asp-Xaa-Xaa-Asp-/- with a hydrophobic amino-acid residue at P2 and a hydrophilic amino-acid residue at P3, although Val or Ala are also accepted at this position

Activators (+):
- 6-(1-oxoallkyl)-5,8-dimethoxy-1,4-naphthoquinone-S17, i.e. DMNQ-S17, induces caspase-3 expression and activation via inhibition of NF-kappaB activation, and apoptosis, apoptotic mechanism, overview; Homo sapiens [Park 2008]
- In some cells, active caspase-8 is sufficient to activate caspase-3 directly. In other cells, however, caspase-8 indirectly mediates caspase-3 activation by cleaving the proapoptotic Bcl-2 family member Bid, which induces mitochondrial cytochrome c release. Leptospira interrogans induces apoptosis in macrophages and hepatocytes via caspase-8- and caspase-3-dependent pathways; Mus musculus, Homo sapiens [Jin 2009]
- N-methyl-D-aspartate induces caspase-3 activation, mechanism, overview, autocamtide-2-related inhibitory peptide attenuates caspase-3 activation; Rattus norvegicus [Goebel 2009]
- TNF-alpha induces the enzyme activation; Homo sapiens [Parish 2009]
- activation dynamics of caspase 3. Caspase 3 is activated rapidly. During H2O2-induced apoptosis, caspase 3 is activated directly through caspase 8 and not through the mitochondria-dependent caspase 9 activation; Homo sapiens [Wu 2011]
- alpha-trifluoromethyl acyloins TF2 and TF3, i.e. CF3CH(OH)COPh and CF3CH(OH)COCH2Ph, fail to activate caspase-3 in both HSC-2 and HSC-4 cells during 4-24 hours treatment, however, TF2 and TF3 induce apoptotic cell death in human submandibular gland carcinoma cells; Homo sapiens [Ideo 2009]
- alphaB-crystallin knockdown sensitizes Bcl2L12-expressing astrocytes toward apoptosis in association with increased effector caspase activity; Homo sapiens [Stegh 2008]
- alphavirus Semliki Forest virus infection initiates apoptosis with increased caspase-3 activation, and interferon synthesis in embryonic fibroblasts, overview; Mus musculus [Barry 2009]
- benzene, tendency to increase caspase-3 expression after 12 days of oral benzene treatment to p53KO mice; Mus musculus [Yi 2009]
- camptothecin incubation results in an approximately 3fold increase of the caspase-3 activity in renal tubular epithelial cells associated with a significant decrease of cell number; Homo sapiens [Meier 2008]
- caspase-3 activation and apoptosis are increased under irradiation stress, but interleukin-1 does prevent it when used in pretreatment, interleukin-1beta pretreatment causes reduced caspase-3 activation, overview; Mus musculus [Johnke 2009]
- caspase-3 activity is increased in cells with inhibited nectrin-1 or deleted nectrin-1 receptors, overview; Homo sapiens [Delloye-Bourgeois 2009]
- caspase-3 activity within cells is slightly increased after treatment of free heparin for 2 day, internalized heparin triggers apoptosis-inducing stimuli for activation of caspases and subsequent apoptotic cell death; Mus musculus [Bae 2009]
- caspase-3 is activated downstream of the death receptor signaling or via death receptor-independent pathway; Homo sapiens [Chen 2009b]
- caspase-3 is induced by physical activiy and energy intake, regulation, overview; Rattus norvegicus [Jiang 2009]
- cordycepin induces caspase-3 protein expression, and apoptosis in MA-10 mouse Leydig tumor cells through a caspase-3 dependent pathway, overview; Mus musculus [Jen 2009]
- direct activation of procaspase-3 by caspase-9 and caspase-8 in type I cells through proteolytic cleavage; Rattus norvegicus [Guerleyen 2009]
- engagement of Fas causes a rapid activation of caspase-3, induction of caspase-3 by Fas ligand, FasL, overview. Increased S-glutathionylation of Fas, caspase-3 activity, and cell death in cells lacking Grx1; Homo sapiens [Anathy 2009]
- ethanol and acetylsalicylic acid induce caspase-3 activation, which is inhibited by taurocholate at low concentrations of 0.00001-0.1 mM; Rattus norvegicus [Mustonen 2009]
- irradiation induces caspase-3 activity about 5fold; Rattus norvegicus [Kalm 2009]
- ischemic/reperfusion in brain leads to increased release of cytochrome c from mitochondria and activation of caspase-3, ischemic preconditioning and ischemic tolerance can diminish the activation of caspase-3, overview; Homo sapiens [Du 2009]
- lipoic acid has no effect on caspase-3 activity; Oryctolagus cuniculus [Emmez 2010]
- lipopeptide from the producing strain Bacillus natto TK-1, from the traditional Japanese food natto, induces caspase-3 activation; Homo sapiens [Cao 2009]
- mycotoxin citrinin triggers caspase-3 activity, which is significantly reduced in presence of MAPK inhibitors; Homo sapiens [Chang 2009]
- protein expression and activity of caspase-3 is upregulated by gene E1A, i.e. human adenovirus type 5 early region 1A, expression; Homo sapiens [Shen 2008]
- staurosporine induces the enzyme; Cricetulus griseus [Dorai 2009]
- 1,2-benzenedithiol (4-5fold activation); Homo sapiens [Okun 2006]
- 1,3-benzenedithiol (6fold activation); Homo sapiens [Okun 2006]
- 2-mercaptoethanol (half-maximal activation at 1.4 mM); Homo sapiens [Okun 2006]
- 2-methoxyestradiol (increases the enzyme activity 2fold at 100 nM); Homo sapiens [Azab 2009]
- 3-[(dodecylthiocarbonyl)methyl]glutarimide; Homo sapiens [Kuboki 2015]
- 4,4-thiobisbenzenethiol (4-5fold activation); Homo sapiens [Okun 2006]
- actinomycin D (significantly activates caspase-3); Homo sapiens [Ideo 2009]
- arachidonic acid; Homo sapiens [Artwohl 2009]
- azinomycin epoxide (i.e. (2S,3S)-benzyl 3,4-epoxy-2-(3-methoxy-5-methyl-1-naphthoyloxy)-3-methylbutanamide, leads to activation and apoptosis in THP-1 cells in a p53-independent manner, while human apoptosis signal-regulating kinase 1, ASK1, is highly required for caspase-3 activation by (2S,3S)-benzyl 3,4-epoxy-2-(3-methoxy-5-methyl-1-naphthoyloxy)-3-methylbutanamide, transient expression of the dominant-negative human ASK1 with kinase-dead domain in THP-1 cells abolishes the caspase-3 activating effect of azinomycin epoxide, overview); Homo sapiens [Casely-Hayford 2009]
- C2-ketoCer (i.e. (2S,4E)-2-acetylamino-3-oxo-4-octadecen-1-ol, a ceramide analogue, activates caspase-3 and induces apoptosis); Homo sapiens [Azuma 2009]
- carboxyfluorescein-valyl-alanyl-aspartic-acid fluoromethyl ketone (the FAM-peptide irreversibly binds to active caspases); Rattus norvegicus [Teschendorf 2008]
- cisplatin (with or without pre-treatment with HA14-1 it increases the cleavage of caspase-3); Homo sapiens [Arisan 2009]
- cytochrome c (activates caspase-3 after being released from mitochondria); Homo sapiens [Jeong 2009]
- cytochrome c (forebrain ischemia causes release of cytochrome c from mitochondria and translocation to the nucleus, which induces caspase-3 activation); Rattus norvegicus [Danielisova 2009]
- cytochrome c (induces caspas-3 activation); Homo sapiens [Du 2009]
- cytochrome c (release of cytochrome c in vivo leads to increased caspase-3 activation in Daltons lymphoma cells); Mus musculus [Bhutia 2009]
- dithiothreitol (half-maximal activation at 1.1 mM); Homo sapiens [Okun 2006]
- doxorubicin (augments caspase-3 activity); Homo sapiens [Azab 2009]
- doxorubicin/2-methoxyestradiol (both in combination activate the enzyme 27fold); Homo sapiens [Azab 2009]
- FADD (adapter molecule, required for caspase-3 activation); Mus musculus, Homo sapiens [Jin 2009]
- gamma-linolenic-acid; Homo sapiens [Artwohl 2009]
- homocysteine (induces the enzyme activation 2.5fold and 4fold in endothelial progenitor cells at 0.1 mM and 0.2 mM, respectively. Vitamin B6, and B9 significantly impair homocysteine-mediated EPC caspase-3 activation in vitro, and inhibitor N-carbobenzyloxy-VAD-fluoromethyl ketone highly reduces the activating effect, overview); Homo sapiens [Alam 2009]
- Lactic acid (induces the activation of caspase-3 in keratinocytes, the activation can be inhibited by N-carbobenzyloxy-VAD-fluoromethyl ketone, overview); Homo sapiens [Hsiao 2009]
- linoleic acid; Homo sapiens [Artwohl 2009]
- Mch4 (activation of CPP32); Homo sapiens [Fernandes-Alnemri 1996]
- oleic acid; Homo sapiens [Artwohl 2009]
- paclitaxel (pre-treatment of cells with HA14-1 followed by paclitaxel induces cleavage of pro-caspase-3 to active form); Homo sapiens [Arisan 2009]
- palmitic acid; Homo sapiens [Artwohl 2009]
- pancreatic derived factor (islet specific cytokine, capable of inducing apoptosis, increases levels of cleaved CASP3 in beta-TC3 cells); Mus musculus [Burkhardt 2006]
- staurosporine (in myotubes, staurosporine increases proteasome activity by 38% and stimulates cleavage of proteasome subunits, Rpt2, Rpt6, and Rpn2. Rpt5 and Rpn10 subunits are not cleaved in staurosporine-treated myotubes); Mus musculus [Wang 2010b]
- stearic acid; Homo sapiens [Artwohl 2009]
- TNF-alpha (induces caspase-3 activation); Mus musculus [Calafat 2009]
- TNF-alpha/irradiation (leads to an increase of caspase-3, administration of TNF-alpha to non-irradiated hepatocytes does not lead to an increased activity of caspase-3, administration of TNF-alpha to non-irradiated hepatocytes does not lead to an increased activity of caspase-3. Irradiation induces TNF-alpha-mediated activation of caspase-3, and apoptosis in hepatocytes. Apoptosis induction is prevented by IkappaB antisense oligonucleotides mediated by suppression of caspases-3 activation, overview); Rattus norvegicus [Guerleyen 2009]
- trichothecin (trichothecin increases caspase-9, EC 3.4.22.62, expression and caspase-3 activity, and induces apoptosis of HepG2 cells via caspase-9 mediated activation of the mitochondrial death pathway); Homo sapiens [Du 2012]
- VhhCasp32 (increases the enzyme activity by 38% at 0.0047 mM, the VHH proteins, expresed in SHSY-5Y cells and isolated from heavy chain antibody variable domain, i.e. VHH phage display library, are specific to caspase 3 and antagonist and agonist of apoptosis, effects of transiently-expressed VhhCasp31 and VhhCasp32 intrabodies on oxidative-stress-induced apoptosis in SHSY-5Y cells, overview); Homo sapiens [McGonigal 2008]
- xanthorrhizol (a natural sesquiterpenoid compound isolated from the rhizome of Curcuma xanthorrhizza, modulates MDA-MB-231 cell apoptosis through the mitochondria-mediated pathway subsequent to the disruption of mitochondrial transmembrane potential, release of cytochrome c, activation of caspase-3 and caspase-9, and the modulation of PARP-1 protein, overview); Homo sapiens [Cheah 2009]

Inhibitors (-):
- 1,2-benzisothiazol-3(2H)-one, lacks caspase-3 inhibitory activity; Homo sapiens [Wu 2014]
- IkappaB-antisense oligonucleotides inhibit caspase-9 but also caspase-3 activity; Rattus norvegicus [Guerleyen 2009]
- N-propyl- and N-butyl isatins, as well as the corresponding terminal alcohols and regioisomeric fluorobutyl derivatives are excellent inhibitors, fluorinated N-benzyl isatins as well as trifluoroalkyl and difluoroalkyl derivatives are moderate inhibitors, while isatins bearing different alkylether groups at N-1 are very weak or not active as inhibitors of caspases-3, inhibitory potencies and structure-activity relationships, overview; Homo sapiens [Podichetty 2009]
- Phyllanthus amarus inhibits cell growth and induces apoptosis in Dalton's lymphoma ascites cells through activation of caspase 3 and downregulation of bcl-2, overview; Mus musculus [Harikumar 2009]
- Z-LEHD-fluoromethylketone, a caspase 9 specific inhibitor, does not affect caspase 3 activation; Homo sapiens [Wu 2011]
- caspase-3 inhibitory activity of 1,3-dioxo-4-methyl-2,3-dihydro-1h-pyrrolo[3,4-c] quinolines, quantitative structure-activity relationships, overview; Homo sapiens [Sharma 2008]
- caspase-3 is S-nitrosylated under basal conditions to prevent activation; Homo sapiens [Anathy 2009]
- inhibition of caspase 3 activity leads to a profound disruption in skeletal muscle regeneration with an accumulation of satellite cells within the niche; Mus musculus [Dick 2015]
- inhibition of caspase-8 impairs Leptospira interrogans-induced caspase-3 activation; Homo sapiens, Mus musculus [Jin 2009]
- inhibitor synthesis, overview; Homo sapiens [Colantonio 2008]
- insulin inhibits caspase-3 activity 30-60% in renal tubular epithelial cells via the PI3-kinase/Akt pathway, insulin deprivation for 24 or 48 h leads to a significant increase of the caspase-3 enzyme activity by 15% and 58%, respectively; Homo sapiens [Meier 2008]
- interleukin-1 downregulates caspase-3 expression and reduces apoptsis within the gastrointestinal crypts; Mus musculus [Johnke 2009]
- isatin 1,2,3-triazoles as potent inhibitors against caspase-3 via competitive inhibitory mechanism, synthesis by the Huisgen cycloaddition reaction, inhibitory potencies, overview; Homo sapiens [Jiang 2011]
- ischemic/reperfusion in brain leads to increased release of cytochrome c from mitochondria and activation of caspase-3, ischemic preconditioning with 6,7,8,9-tetrahydro-5-nitro-1 H-benz[g]indole-2,3-dione-3-oxime, i.e. NS102, and ischemic tolerance can diminish the activation of caspase-3, overview; Homo sapiens [Du 2009]
- molecules with psi(CH2NH) or triazole uncleavable peptide bond do not show any inhibition of caspase activity without irradiation. When the samples are irradiated, the psi(CH2NH) peptides with benzophenone or diazirine photocrosslinkers show complete inhibition; Mammalia [Van Kersavond 2019]
- no inhibitory activity of compounds 3-hydroxyl-2-N-iso-butyryl-anthranilamide, anthranilamide, 8-hydroxyl-4(3H)-quinazoline, and 8-hydroxyl-2-methyl-4(3H)-quinazoline from Streptomyces sp., a mangrove actinomycete, strain 061316; Rattus norvegicus [Chen 2011]
- processing of caspase-3 is affected only negligibly in cells treated with etoposide or N6-(2-isopentenyl)adenosine; Homo sapiens [Frydrych 2008]
- screening of caspase-3 inhibitors using a dual-step fluorescence resonance energy transfer-based quenching assay for, method development with fluorescent europium(III)-chelate-doped nanoparticle donors coated with streptavidin in conjunction with a dual-labeled caspase-3-specific peptide substrate modified with a biotinyl moiety, overview; Homo sapiens [Valanne 2008]
- structure-based drug design approach, synthesis of beta-strand urazole ring-containing irreversible peptidomimetic compounds. Z-VAD-fmk and the peptidomimetic inhibitors inhibit caspase-3 via a three-step kinetic mechanism, i.e. two rapid equilibrium steps followed by a relatively fast inactivation step, caspase-inhibitor interactions, overview; Homo sapiens [Wang 2010a]
- survivin, a member of the inhibitor of apoptosis protein family, does not inhibit caspase-3; Homo sapiens [Li 2008]
- thiorphan, a specific NEP/CD10 inhibitor, causes downregulation of procaspase-3 mRNA levels and suppression of caspase-3 activity in a neurokinin-1 receptor-dependent manner. The effect is abrogated by the NK1R antagonist (S)1-{2-[3(3-4-dichlorophenyl)-1-(3-iso-propoxyphenylacetyl)-piperidine-3-yl]ethyl}-4-pheny-1-azoniabicyclo[2.2.2]octane, chloride, i.e. SR140333, overview; Rattus norvegicus [Amantini 2008]
- xanthorrhizol does not affect caspase-8; Homo sapiens [Cheah 2009]
- (3R)-3-ethyl-1-[methyl(octyl)amino]-6-[3-[[(4-methyl-1,2,5-oxadiazol-3-yl)methyl]amino]-2-oxopyrazin-1(2H)-yl]octane-2,5-dione (50% inhibition at 9 nM, reversible. Comparison with inhibition of caspase-1, caspase-7, caspase-8 and NT2 whole cells); Homo sapiens [Han 2005]
- (3R)-3-ethyl-6-[2-oxo-3-[(1,3-thiazol-5-ylmethyl)amino]pyrazin-1(2H)-yl]-1-(phenylsulfanyl)octane-2,5-dione (50% inhibition at 12 nM, reversible. Comparison with inhibition of caspase-1, caspase-7, caspase-8 and NT2 whole cells); Homo sapiens [Han 2005]
- (3R)-3-ethyl-6-[3-[[(4-methyl-1,2,5-oxadiazol-3-yl)methyl]amino]-2-oxopyrazin-1(2H)-yl]-1-(phenylsulfanyl)octane-2,5-dione (50% inhibition at 7.9 nM, reversible. Comparison with inhibition of caspase-1, caspase-7, caspase-8 and NT2 whole cells); Homo sapiens [Han 2005]
- (3R)-3-ethyl-6-[5-ethyl-3-[[(4-methyl-1,2,5-oxadiazol-3-yl)methyl]amino]-2-oxopyrazin-1(2H)-yl]-1-[hexyl(methyl)amino]octane-2,5-dione (50% inhibition at 6 nM, reversible. Comparison with inhibition of caspase-1, caspase-7, caspase-8 and NT2 whole cells); Homo sapiens [Han 2005]
- (3R)-6-[5-tert-butyl-3-[[(4-methyl-1,2,5-oxadiazol-3-yl)methyl]amino]-2-oxopyrazin-1(2H)-yl]-3-ethyl-1-[hexyl(methyl)amino]octane-2,5-dione (i.e. M826, 50% inhibition at 6 nM, reversible. Comparison with inhibition of caspase-1, caspase-7, caspase-8 and NT2 whole cells); Homo sapiens [Han 2005]
- (3R)-6-[5-tert-butyl-3-[[(4-methyl-1,2,5-oxadiazol-3-yl)methyl]amino]-2-oxopyrazin-1(2H)-yl]-3-ethyl-1-[methyl(pentyl)amino]octane-2,5-dione (i.e. M867, 50% inhibition at 0.1 nM, reversible. Comparison with inhibition of caspase-1, caspase-7, caspase-8 and NT2 whole cells); Homo sapiens [Han 2005]
- (3S)-3-([[(4-fluorophenyl)amino](oxo)acetyl]amino)-4-oxopentanoic acid; Homo sapiens [Samiulla 2012]
- (3S)-3-([[2-(3-carboxypropyl)-1,3-dioxo-8-(2-phenylethyl)-2,3,5,8-tetrahydro-1H-[1,2,4]triazolo[1,2-a]pyridazin-5-yl]carbonyl]amino)-5-[(2,6-dichlorobenzoyl)oxy]-4-oxopentanoic acid; Homo sapiens [Wang 2010a]
- (3S)-3-([[2-(3-carboxypropyl)-1,3-dioxo-8-(pyridin-3-yl)-2,3,5,8-tetrahydro-1H-[1,2,4]triazolo[1,2-a]pyridazin-5-yl]carbonyl]amino)-5-[(2,6-dichlorobenzoyl)oxy]-4-oxopentanoic acid; Homo sapiens [Wang 2010a]
- (3S)-3-([[2-(3-carboxypropyl)-1,3-dioxo-8-[2-[(thiophen-2-ylacetyl)amino]ethyl]-2,3,5,8-tetrahydro-1H-[1,2,4]triazolo[1,2-a]pyridazin-5-yl]carbonyl]amino)-5-[(2,6-dichlorobenzoyl)oxy]-4-oxopentanoic acid; Homo sapiens [Wang 2010a]
- (3S)-3-([[2-(3-carboxypropyl)-8-(2-[[(4-chlorophenyl)acetyl]amino]ethyl)-1,3-dioxo-2,3,5,8-tetrahydro-1H-[1,2,4]triazolo[1,2-a]pyridazin-5-yl]carbonyl]amino)-5-[(2,6-dichlorobenzoyl)oxy]-4-oxopentanoic acid; Homo sapiens [Wang 2010a]
- (3S)-3-([[2-[2-[(1H-benzimidazol-6-ylcarbonyl)amino]ethyl]-7-(cyclohexylmethyl)-1,3-dioxo-2,3,5,8-tetrahydro-1H-[1,2,4]triazolo[1,2-a]pyridazin-5-yl]carbonyl]amino)-5-[(2,6-dichlorobenzoyl)oxy]-4-oxopentanoic acid; Homo sapiens [Wang 2010a]
- (3S)-3-([[2-[2-[(cyclohexylcarbonyl)amino]ethyl]-7-(cyclohexylmethyl)-1,3-dioxo-2,3,5,8-tetrahydro-1H-[1,2,4]triazolo[1,2-a]pyridazin-5-yl]carbonyl]amino)-5-[(2,6-dichlorobenzoyl)oxy]-4-oxopentanoic acid; Homo sapiens [Wang 2010a]
- (3S)-3-[(2-[3-[(N-acetyl-L-alpha-aspartyl)amino]-2-oxopyridin-1(2H)-yl]butanoyl)amino]-5-(benzylsulfanyl)-4-oxopentanoic acid (50% inhibition at 52 nM. Comparison of inhibition with caspase 1, caspase 7, caspase 6 and with induction of apoptosis. Increase in stability of otherwise rapidly degraded enzyme heterotetramer); Homo sapiens [Tawa 2006]
- (3S)-3-[(2-[3-[(N-acetyl-L-alpha-aspartyl)amino]-2-oxopyridin-1(2H)-yl]butanoyl)amino]-5-[(2-chloro-6-fluorobenzyl)sulfanyl]-4-oxopentanoic acid (50% inhibition at 0.3 nM. Comparison of inhibition with caspase 1, caspase 7, caspase 6 and with induction of apoptosis. Increase in stability of otherwise rapidly degraded enzyme heterotetramer); Homo sapiens [Tawa 2006]
- (3S)-3-[[(2-[4-carboxy-2-[(phenylacetyl)amino]butyl]-1,3-dioxo-2,3,5,7,8,9,10,10a-octahydro-1H-[1,2,4]triazolo[1,2-a]cinnolin-5-yl)carbonyl]amino]-5-[(2,6-dichlorobenzoyl)oxy]-4-oxopentanoic acid; Homo sapiens [Wang 2010a]
- (3S)-3-[[(2R)-2-[3-[(naphthalen-2-ylcarbonyl)amino]-2-oxopyridin-1(2H)-yl]-2-phenylacetyl]amino]-4-oxo-5-phenoxypentanoic acid; Homo sapiens [Aulabaugh 2007]
- (3S)-5-(2,6-difluorophenoxy)-3-([[(2-methoxyphenyl)amino](oxo)acetyl]amino)-4-oxopentanoic acid; Homo sapiens [Samiulla 2012]
- (3S)-5-(2,6-difluorophenoxy)-3-([[(3-methylphenyl)amino](oxo)acetyl]amino)-4-oxopentanoic acid; Homo sapiens [Samiulla 2012]
- (3S)-5-(2,6-difluorophenoxy)-3-([[(4-methylphenyl)amino](oxo)acetyl]amino)-4-oxopentanoic acid; Homo sapiens [Samiulla 2012]
- (3S)-5-(benzylsulfanyl)-3-([N-[(2,5-dimethoxyphenyl)acetyl]-L-valyl]amino)-4-oxopentanoic acid (50% inhibition at 48 nM. Comparison of inhibition with caspase 1, caspase 7, caspase 6 and with induction of apoptosis. Increase in stability of otherwise rapidly degraded enzyme heterotetramer); Homo sapiens [Tawa 2006]
- (3S)-5-(benzylsulfanyl)-3-[(N-[[2-ethoxy-5-(2-methoxy-2-oxoethoxy)phenyl]acetyl]-L-valyl)amino]-4-oxopentanoic acid (50% inhibition at 86 nM. Comparison of inhibition with caspase 1, caspase 7, caspase 6 and with induction of apoptosis. Increase in stability of otherwise rapidly degraded enzyme heterotetramer); Homo sapiens [Tawa 2006]
- (3S)-5-[(2,6-dichlorobenzoyl)oxy]-3-[([1,3-dioxo-2-[2-(1H-tetrazol-5-yl)ethyl]-2,3,5,7,8,9,10,10a-octahydro-1H-[1,2,4]triazolo[1,2-a]cinnolin-5-yl]carbonyl)amino]-4-oxopentanoic acid; Homo sapiens [Wang 2010a]
- (3S)-5-[(2-chloro-6-fluorobenzyl)sulfanyl]-3-[(N-[[2-ethoxy-5-(2-methoxy-2-oxoethoxy)phenyl]acetyl]-L-valyl)amino]-4-oxopentanoic acid (50% inhibition at 53 nM. Comparison of inhibition with caspase 1, caspase 7, caspase 6 and with induction of apoptosis. Increase in stability of otherwise rapidly degraded enzyme heterotetramer); Homo sapiens [Tawa 2006]
- (3S)-5-fluoro-3-([[(4-fluorophenyl)amino](oxo)acetyl]amino)-4-oxopentanoic acid; Homo sapiens [Samiulla 2012]

References:
[Fernandes-Alnemri 1996] Fernandes-Alnemri, T.; Armstrong, R.C.; Krebs, J.F.; Srinivasula, S.M.; Wang, L.; Bullrich, F.; Fritz, L.C.; Trapani, J.A.; Tomaselli, K.J.; Litwack, G.; Alnemri, E.S. In vitro activation of CPP32 and Mch3 by Mch4, a novel human apoptotic cysteine protease containing two FADD-like domains (1996), Proc. Natl. Acad. Sci. USA, 93, 7464-7469.
[Tawa 2006] Tawa, P.; Giroux, A.; Grimm, E.; Han, Y.; Nicholson, D.W.; Xanthoudakis, S. Correlating the fractional inhibition of caspase-3 in NT2 cells with apoptotic markers using an active-caspase-3 enzyme-linked immunosorbent assay (2006), Anal. Biochem., 350, 32-40.
[Han 2005] Han, Y.; Giroux, A.; Colucci, J.; Bayly, C.I.; Mckay, D.J.; Roy, S.; Xanthoudakis, S.; Vaillancourt, J.; Rasper, D.M.; Tam, J.; Tawa, P.; Nicholson, D.W.; Zamboni, R.J. Novel pyrazinone mono-amides as potent and reversible caspase-3 inhibitors (2005), Bioorg. Med. Chem. Lett., 15, 1173-1180.
[Burkhardt 2006] Burkhardt, B.R.; Greene, S.R.; White, P.; Wong, R.K.; Brestelli, J.E.; Yang, J.; Robert, C.E.; Brusko, T.M.; Wasserfall, C.H.; Wu, J.; Atkinson, M.A.; Gao, Z.; Kaestner, K.H.; Wolf, B.A. PANDER-induced cell-death genetic networks in islets reveal central role for caspase-3 and cyclin-dependent kinase inhibitor 1A (p21) (2006), Gene, 369, 134-141.
[Okun 2006] Okun, I.; Malarchuk, S.; Dubrovskaya, E.; Khvat, A.; Tkachenko, S.; Kysil, V.; Ilyin, A.; Kravchenko, D.; Prossnitz, E.R.; Sklar, L.; Ivachtchenko, A. Screening for caspase-3 inhibitors: a new class of potent small-molecule inhibitors of caspase-3 (2006), J. Biomol. Screen., 11, 277-285.
[Aulabaugh 2007] Aulabaugh, A.; Kapoor, B.; Huang, X.; Dollings, P.; Hum, W.T.; Banker, A.; Wood, A.; Ellestad, G. Biochemical and biophysical characterization of inhibitor binding to caspase-3 reveals induced asymmetry (2007), Biochemistry, 46, 9462-9471.
[Valanne 2008] Valanne, A.; Malmi, P.; Appelblom, H.; Niemelae, P.; Soukka, T. A dual-step fluorescence resonance energy transfer-based quenching assay for screening of caspase-3 inhibitors (2008), Anal. Biochem., 375, 71-81.
[Johnke 2009] Johnke, R.M.; Smith, E.S.; Cariveau, M.J.; Evans, M.J.; Kilburn, J.M.; Bakken, N.T.; Nangami, G.N. Radioprotection of murine gastrointestinal epithelium by interleukin-1alpha involves down-regulation of the apoptotic response (2009), Anticancer Res., 28, 3601-3607.
[Cheah 2009] Cheah, Y.H.; Nordin, F.J.; Tee, T.T.; Azimahtol, H.L.; Abdullah, N.R.; Ismail, Z. Antiproliferative property and apoptotic effect of xanthorrhizol on MDA-MB-231 breast cancer cells (2009), Anticancer Res., 28, 3677-3689.
[Ideo 2009] Ideo, A.; Hashimoto, K.; Shimada, J.; Kawase, M.; Sakagami, H. Type of cell death induced by alpha-trifluoromethyl acyloins in oral squamous cell carcinoma (2009), Anticancer Res., 29, 175-181.
[McGonigal 2008] McGonigal, K.; Tanha, J.; Palazov, E.; Li, S.; Gueorguieva-Owens, D.; Pandey, S. Isolation and functional characterization of single domain antibody modulators of caspase-3 and apoptosis (2008), Appl. Biochem. Biotechnol., 157, 226-236.
[Yi 2009] Yi, J.Y.; Hirabayashi, Y.; Choi, Y.K.; Kodama, Y.; Kanno, J.; Han, J.H.; Inoue, T.; Yoon, B.I. Benzene activates caspase-4 and -12 at the transcription level, without an association with apoptosis, in mouse bone marrow cells lacking the p53 gene (2009), Arch. Toxicol., 83, 795-803.
[Calafat 2009] Calafat, M.; Larocca, L.; Roca, V.; Hauk, V.; Pregi, N.; Nesse, A.; Perez Leiros, C. Vasoactive intestinal peptide inhibits tumor necrosis factor-alpha-induced apoptotic events in acinar cells from non-obese diabetic mice submandibular glands (2009), Arthritis Res. Ther., 11, R53.
[Artwohl 2009] Artwohl, M.; Lindenmair, A.; Roden, M.; Waldhaeusl, W.K.; Freudenthaler, A.; Klosner, G.; Ilhan, A.; Luger, A.; Baumgartner-Parzer, S.M. Fatty acids induce apoptosis in human smooth muscle cells depending on chain length, saturation, and duration of exposure (2009), Atherosclerosis, 202, 351-362.
[Colantonio 2008] Colantonio, P.; Leboffe, L.; Bolli, A.; Marino, M.; Ascenzi, P.; Luisi, G. Human caspase-3 inhibition by Z-tLeu-Asp-H: tLeu(P2) counterbalances Asp(P4) and Glu(P3) specific inhibitor truncation (2008), Biochem. Biophys. Res. Commun., 377, 757-762.
[Podichetty 2009] Podichetty, A.K.; Faust, A.; Kopka, K.; Wagner, S.; Schober, O.; Schaefers, M.; Haufe, G. Fluorinated isatin derivatives. Part 1: synthesis of new N-substituted (S)-5-[1-(2-methoxymethylpyrrolidinyl)sulfonyl]isatins as potent caspase-3 and -7 inhibitors (2009), Bioorg. Med. Chem., 17, 2680-2688.
[Cao 2009] Cao, X.H.; Liao, Z.Y.; Wang, C.L.; Cai, P.; Yang, W.Y.; Lu, M.F.; Huang, G.W. Purification and antitumour activity of a lipopeptide biosurfactant produced by Bacillus natto TK-1 (2009), Biotechnol. Appl. Biochem., 52, 97-106.
[Dorai 2009] Dorai, H.; Kyung, Y.S.; Ellis, D.; Kinney, C.; Lin, C.; Jan, D.; Moore, G.; Betenbaugh, M.J. Expression of anti-apoptosis genes alters lactate metabolism of chinese hamster ovary cells in culture (2009), Biotechnol. Bioeng., 103, 592-608.
[Goebel 2009] Goebel, D.J. Selective blockade of CaMKII-alpha inhibits NMDA-induced caspase-3-dependent cell death but does not arrest PARP-1 activation or loss of plasma membrane selectivity in rat retinal neurons (2009), Brain Res., 1256, 190-204.
[Azab 2009] Azab, S.S.; Salama, S.A.; Abdel-Naim, A.B.; Khalifa, A.E.; El-Demerdash, E.; Al-Hendy, A. 2-Methoxyestradiol and multidrug resistance: can 2-methoxyestradiol chemosensitize resistant breast cancer cells? (2009), Breast Cancer Res. Treat., 113, 9-19.
[Arisan 2009] Arisan, E.D.; Kutuk, O.; Tezil, T.; Bodur, C.; Telci, D.; Basaga, H. Small inhibitor of Bcl-2, HA14-1, selectively enhanced the apoptotic effect of cisplatin by modulating Bcl-2 family members in MDA-MB-231 breast cancer cells (2009), Breast Cancer Res. Treat., 119, 271-281.
[Jiang 2009] Jiang, W.; Zhu, Z.; Thompson, H.J. Effects of physical activity and restricted energy intake on chemically induced mammary carcinogenesis (2009), Cancer Prev. Res. (Phila.), 2, 338-344.
[Danielisova 2009] Danielisova, V.; Gottlieb, M.; Nemethova, M.; Krav?ukova, P.; Domorakova, I.; Mechirova, E.; Burda, J. Bradykinin postconditioning protects pyramidal CA1 neurons against delayed neuronal death in rat hippocampus (2009), Cell. Mol. Neurobiol., 29, 871-878.
[Meier 2008] Meier, M.; Nitschke, M.; Hocke, C.; Kramer, J.; Jabs, W.; Steinhoff, J.; Schutt, M. Insulin inhibits caspase-3 activity in human renal tubular epithelial cells via the PI3-kinase/Akt pathway (2008), Cell. Physiol. Biochem., 21, 279-286.
[Mustonen 2009] Mustonen, H.; Puolakkainen, P.; Kemppainen, E.; Kiviluoto, T.; Kivilaakso, E. Taurocholate potentiates ethanol-induced NF-kappaB activation and inhibits caspase-3 activity in cultured rat gastric mucosal cells (2009), Digest. Dis. Sci., 54, 928-936.
[Casely-Hayford 2009] Casely-Hayford, M.A.; Nicholas, S.A.; Sumbayev, V.V. Azinomycin epoxide induces activation of apoptosis signal-regulating kinase 1 (ASK1) and caspase 3 in a HIF-1alpha-independent manner in human leukaemia myeloid macrophages (2009), Eur. J. Pharmacol., 602, 262-267.
[Jen 2009] Jen, C.Y.; Lin, C.Y.; Leu, S.F.; Huang, B.M. Cordycepin induced MA-10 mouse Leydig tumor cell apoptosis through caspase-9 pathway (2009), Evid. Based. Complement Alternat. Med., 2009, 1-10.
[Jeong 2009] Jeong, I.G.; Kim, S.H.; Jeon, H.G.; Kim, B.H.; Moon, K.C.; Lee, S.E.; Lee, E. Prognostic value of apoptosis-related markers in urothelial cancer of the upper urinary tract (2009), Hum. Pathol., 40, 668-677.
[Jin 2009] Jin, D.; Ojcius, D.M.; Sun, D.; Dong, H.; Luo, Y.; Mao, Y.; Yan, J. Leptospira interrogans induces apoptosis in macrophages via caspase-8- and caspase-3-dependent pathways (2009), Infect. Immun., 77, 799-809.
[Harikumar 2009] Harikumar, K.B.; Kuttan, G.; Kuttan, R. Phyllanthus amarus inhibits cell growth and induces apoptosis in Dalton's lymphoma ascites cells through activation of caspase 3 and down regulation of bcl-2 (2009), Integr. Cancer Ther., 8, 190-194.
[Anathy 2009] Anathy, V.; Aesif, S.W.; Guala, A.S.; Havermans, M.; Reynaert, N.L.; Ho, Y.S.; Budd, R.C.; Janssen-Heininger, Y.M. Redox amplification of apoptosis by caspase-dependent cleavage of glutaredoxin 1 and S-glutathionylation of Fas (2009), J. Cell Biol., 184, 241-252.
[Frydrych 2008] Frydrych, I.; Mlejnek, P. Serine protease inhibitors N-alpha-tosyl-L-lysinyl-chloromethylketone (TLCK) and N-tosyl-L-phenylalaninyl-chloromethylketone (TPCK) do not inhibit caspase-3 and caspase-7 processing in cells exposed to pro-apoptotic inducing stimuli (2008), J. Cell. Biochem., 105, 1501-1506.
[Alam 2009] Alam, M.M.; Mohammad, A.A.; Shuaib, U.; Wang, C.; Ghani, U.; Schwindt, B.; Todd, K.G.; Shuaib, A. Homocysteine reduces endothelial progenitor cells in stroke patients through apoptosis (2009), J. Cereb. Blood Flow Metab., 29, 157-165.
[Hsiao 2009] Hsiao, Y.P.; Huang, H.L.; Lai, W.W.; Chung, J.G.; Yang, J.H. Antiproliferative effects of lactic acid via the induction of apoptosis and cell cycle arrest in a human keratinocyte cell line (HaCaT) (2009), J. Dermatol. Sci., 54, 175-184.
[Sharma 2008] Sharma, S.; Ravichandran, V.; Jain, P.K.; Mourya, V.K.; Agrawal, R.K. Prediction of caspase-3 inhibitory activity of 1,3-dioxo-4-methyl-2,3-dihydro-1h-pyrrolo[3,4-c] quinolines: QSAR study (2008), J. Enzyme Inhib. Med. Chem., 23, 424-431.
[Barry 2009] Barry, G.M.; Breakwell, L.; Fragkoudis, R.; Attarzadeh-Yazdi, G.; Rodriguez-Andres, J.; Kohl, A.; Fazakerley, J.K. PKR acts early in infection to suppress Semliki Forest virus production and strongly enhances the type-I interferon response (2009), J. Gen. Virol., 90, 1382-1391.
[Parish 2009] Parish, S.T.; Wu, J.E.; Effros, R.B. Modulation of T lymphocyte replicative senescence via TNF-{alpha} inhibition: role of caspase-3 (2009), J. Immunol., 182, 4237-4243.
[Delloye-Bourgeois 2009] Delloye-Bourgeois, C.; Brambilla, E.; Coissieux, M.M.; Guenebeaud, C.; Pedeux, R.; Firlej, V.; Cabon, F.; Brambilla, C.; Mehlen, P.; Bernet, A. Interference with netrin-1 and tumor cell death in non-small cell lung cancer (2009), J. Natl. Cancer Inst., 101, 237-247.
[Kalm 2009] Kalm, M.; Lannering, B.; Bjoerk-Eriksson, T.; Blomgren, K. Irradiation-induced loss of microglia in the young brain (2009), J. Neuroimmunol., 206, 70-75.
[Amantini 2008] Amantini, C.; Mosca, M.; Lucciarini, R.; Perfumi, M.C.; Santoni, G. Thiorphan-induced survival and proliferation of rat thymocytes by activation of Akt/survivin pathway and inhibition of caspase-3 activity (2008), J. Pharmacol. Exp. Ther., 327, 215-225.
[Park 2008] Park, M.J.; Kwon, H.Y.; Lee, E.O.; Lee, H.J.; Ahn, K.S.; Kim, M.O.; Kim, C.H.; Ahn, K.S.; Kim, S.H. DMNQ-S17 inhibits constitutive NF-kappaB activation leading to induction of apoptosis through the activation of caspase-3 in human myeloid leukemia U937 cells (2008), Life Sci., 83, 460-467.
[Shen 2008] Shen, L.; Zeng, S.; Chen, J.; Zhong, M.; Yang, H.; Yao, R.; Shen, H. E1A inhibits the proliferation of human cervical cancer cells (HeLa cells) by apoptosis induction through activation of HER-2/Neu/caspase-3 pathway (2008), Med. Oncol., 25, 222-228.
[Du 2009] Du, Y.; Li, C.; Hu, W.W.; Song, Y.J.; Zhang, G.Y. Neuroprotection of preconditioning against ischemic brain injury in rat hippocampus through inhibition of the assembly of GluR6-PSD95-mixed lineage kinase 3 signaling module via nuclear and non-nuclear pathways (2009), Neuroscience, 161, 370-380.
[Chen 2009b] Chen, Y.W.; Lin, G.J.; Chia, W.T.; Lin, C.K.; Chuang, Y.P.; Sytwu, H.K. Triptolide exerts anti-tumor effect on oral cancer and KB cells in vitro and in vivo (2009), Oral Oncol., 45, 562-568.
[Azuma 2009] Azuma, H.; Yoshida, Y.; Paul, D.; Shinoda, S.; Tsukube, H.; Nagasaki, T. Cytochrome c-binding "proteo-dendrimers" as new types of apoptosis inhibitors working in HeLa cell systems (2009), Org. Biomol. Chem., 7, 1700-1704.
[Bae 2009] Bae, K.H.; Moon, C.W.; Lee, Y.; Park, T.G. Intracellular delivery of heparin complexed with chitosan-g-poly(ethylene glycol) for inducing apoptosis (2009), Pharm. Res., 26, 93-100.
[Bhutia 2009] Bhutia, S.K.; Mallick, S.K.; Maiti, S.; Maiti, T.K. Inhibitory effect of Abrus abrin-derived peptide fraction against Daltons lymphoma ascites model (2009), Phytomedicine, 16, 377-385.
[Stegh 2008] Stegh, A.H.; Kesari, S.; Mahoney, J.E.; Jenq, H.T.; Forloney, K.L.; Protopopov, A.; Louis, D.N.; Chin, L.; DePinho, R.A. Bcl2L12-mediated inhibition of effector caspase-3 and caspase-7 via distinct mechanisms in glioblastoma (2008), Proc. Natl. Acad. Sci. USA, 105, 10703-10708.
[Li 2008] Li, C.; Wu, Z.; Liu, M.; Pazgier, M.; Lu, W. Chemically synthesized human survivin does not inhibit caspase-3 (2008), Protein Sci., 17, 1624-1629.
[Guerleyen 2009] Guerleyen, H.; Christiansen, H.; Tello, K.; Dudas, J.; Hermann, R.M.; Rave-Fraenk, M.; Hess, C.F.; Ramadori, G.; Saile, B. Irradiation leads to sensitization of hepatocytes to TNF-alpha-mediated apoptosis by upregulation of IkappaB expression (2009), Radiat. Environ. Biophys., 48, 85-94.
[Teschendorf 2008] Teschendorf, P.; Vogel, P.; Wippel, A.; Krumnikl, J.J.; Spoehr, F.; Boettiger, B.W.; Popp, E. The effect of intracerebroventricular application of the caspase-3 inhibitor zDEVD-FMK on neurological outcome and neuronal cell death after global cerebral ischaemia due to cardiac arrest in rats (2008), Resuscitation, 78, 85-91.
[Chang 2009] Chang, C.H.; Yu, F.Y.; Wang, L.T.; Lin, Y.S.; Liu, B.H. Activation of ERK and JNK signaling pathways by mycotoxin citrinin in human cells (2009), Toxicol. Appl. Pharmacol., 237, 281-287.
[Emmez 2010] Emmez, H.; Yildirim, Z.; Kale, A.; Toenge, M.; Durdag, E.; Boercek, A.O.; Ucankus, L.N.; Dogulu, F.; Kilic, N.; Baykaner, M.K. Anti-apoptotic and neuroprotective effects of alpha-lipoic acid on spinal cord ischemia-reperfusion injury in rabbits (2010), Acta Neurochir. (Wien), 152, 1591-1600.
[Wang 2010a] Wang, Z.; Watt, W.; Brooks, N.A.; Harris, M.S.; Urban, J.; Boatman, D.; McMillan, M.; Kahn, M.; Heinrikson, R.L.; Finzel, B.C.; Wittwer, A.J.; Blinn, J.; Kamtekar, S.; Tomasselli, A.G. Kinetic and structural characterization of caspase-3 and caspase-8 inhibition by a novel class of irreversible inhibitors (2010), Biochim. Biophys. Acta, 1804, 1817-1831.
[Jiang 2011] Jiang, Y.; Hansen, T.V. Isatin 1,2,3-triazoles as potent inhibitors against caspase-3 (2011), Bioorg. Med. Chem. Lett., 21, 1626-1629.
[Wu 2011] Wu, Y.; Wang, D.; Wang, X.; Wang, Y.; Ren, F.; Chang, D.; Chang, Z.; Jia, B. Caspase 3 is activated through caspase 8 instead of caspase 9 during H2O2-induced apoptosis in HeLa cells (2011), Cell. Physiol. Biochem., 27, 539-546.
[Chen 2011] Chen, G.; Gao, H.; Tang, J.; Huang, Y.; Chen, Y.; Wang, Y.; Zhao, H.; Lin, H.; Xie, Q.; Hong, K.; Li, J.; Yao, X. Benzamides and quinazolines from a mangrove actinomycetes Streptomyces sp. (No. 061316) and their inhibiting caspase-3 catalytic activity in vitro (2011), Chem. Pharm. Bull., 59, 447-451.
[Wang 2010b] Wang, X.H.; Zhang, L.; Mitch, W.E.; LeDoux, J.M.; Hu, J.; Du, J. Caspase-3 cleaves specific 19 S proteasome subunits in skeletal muscle stimulating proteasome activity (2010), J. Biol. Chem., 285, 21249-21257.
[Du 2012] Du, R.H.; Cui, J.T.; Wang, T.; Zhang, A.H.; Tan, R.X. Trichothecin induces apoptosis of HepG2 cells via caspase-9 mediated activation of the mitochondrial death pathway (2012), Toxicon, 59, 143-150.
[Kuboki 2015] Kuboki, M.; Ito, A.; Simizu, S.; Umezawa, K. Activation of apoptosis by caspase-3-dependent specific RelB cleavage in anticancer agent-treated cancer cells: involvement of positive feedback mechanism (2015), Biochem. Biophys. Res. Commun., 456, 810-814.
[Wu 2014] Wu, L.; Lu, M.; Yan, Z.; Tang, X.; Sun, B.; Liu, W.; Zhou, H.; Yang, C. 1,2-benzisothiazol-3-one derivatives as a novel class of small-molecule caspase-3 inhibitors (2014), Bioorg. Med. Chem., 22, 2416-2426.
[Samiulla 2012] Samiulla, D.S.; Naidu, A.; Rao, G.V.; Ramachandra, M. Discovery of indole tetrafluorophenoxymethylketone-based potent novel small molecule inhibitors of caspase-3 (2012), Org. Med. Chem. Lett., 2, 27.
[Van Kersavond 2019] Van Kersavond, T.; Konopatzki, R.; Chakrabarty, S.; Blank-Landeshammer, B.; Sickmann, A.; Verhelst, S.H.L. Short peptides with uncleavable peptide bond mimetics as photoactivatable caspase-3 inhibitors (2019), Molecules, 24, E206 .
[Dick 2015] Dick, S.A.; Chang, N.C.; Dumont, N.A.; Bell, R.A.; Putinski, C.; Kawabe, Y.; Litchfield, D.W.; Rudnicki, M.A.; Megeney, L.A. Caspase 3 cleavage of Pax7 inhibits self-renewal of satellite cells (2015), Proc. Natl. Acad. Sci. USA, 112, E5246-E5252 .